MNXR174610: Transport of 1-Oleoylglycerophosphocholine (Delta 9)

Reaction: H(+) [side 1] + ADP [side 1] + 1-(9Z-octadecenoyl)-sn-glycero-3-phosphocholine [side 2] + phosphate [side 1] = ATP [side 1] + 1-(9Z-octadecenoyl)-sn-glycero-3-phosphocholine [side 1] + H2O [side 1]
Mass and charge balanced. Transport between compartments.
Compounds:
- H(+) (MNXM1; mnx:PROTON), H, charge 1, SMILES [H+]
- ADP (MNXM40333; chebi:456216), C10H12N5O10P2, charge -3, SMILES NC1=NC=NC2=C1N=CN2[C@@H]1O[C@H](COP(=O)([O-])OP(=O)([O-])[O-])[C@@H](O)[C@H]1O
- 1-(9Z-octadecenoyl)-sn-glycero-3-phosphocholine (MNXM728252; chebi:28610), C26H52NO7P, charge 0, SMILES CCCCCCCC/C=C\CCCCCCCC(=O)OC[C@@H](O)COP(=O)([O-])OCC[N+](C)(C)C
- phosphate (MNXM9; chebi:43474), HO4P, charge -2, SMILES [H]OP(=O)([O-])[O-]
- ATP (MNXM3; chebi:30616), C10H12N5O13P3, charge -4, SMILES NC1=NC=NC2=C1N=CN2[C@@H]1O[C@H](COP(=O)([O-])OP(=O)([O-])OP(=O)([O-])[O-])[C@@H](O)[C@H]1O
- H2O (WATER; mnx:WATER), H2O, charge 0, SMILES [H]O[H]
EC numbers: 3.6.3.1 (Transferred entry: 7.6.2.1)

The same reaction in each source database:
- BiGG PCHOLOLE_HSABCt (Transport of 1-Oleoylglycerophosphocholine (Delta 9)): ADP C10H12N5O10P2 [cytosol] + H+ [cytosol] + Phosphate [cytosol] + 1-Oleoylglycerophosphocholine (Delta 9) [extracellular] = ATP C10H12N5O13P3 [cytosol] + H2O H2O [cytosol] + 1-Oleoylglycerophosphocholine (Delta 9) [cytosol]
- ModelSEED rxn18283 (Mg2+-ATPase; 3.6.3.1-RXN.ce.metaexp.CPD-8346_CPD-8346; ATP phosphohydrolase (phospholipid-flipping); aminophospholipid-transporting ATPase; flippase; phospholipid-translocating ATPase): H2O [inside] + ATP [inside] + 1-Oleoylglycerophosphocholine [inside] = ADP [inside] + Phosphate [inside] + H+ [inside] + 1-Oleoylglycerophosphocholine [outside]
- VMH PCHOLOLE_HSABCt: Water [cytosol] + ATP [cytosol] + 1-Oleoylglycerophosphocholine (Delta 9) [cytosol] => h [cytosol] + ADP [cytosol] + hydrogenphosphate [cytosol] + 1-Oleoylglycerophosphocholine (Delta 9) [extracellular]
